# NONO (non-POU domain containing octamer binding)

Organism: Homo sapiens
Source: OmniPath curated transcription factor targets

Targets, with the resources that list them (1):
- MIA (MIA SH3 domain containing): CollecTRI, TRRUST; PMID 23672612, 24349210
